MNXR187959: reaction in the MetaNetX namespace

Reaction: N-terminal-glycine (MNXM1091391) + acetyl-CoA (MNXM1104266) = N-terminal N(alpha)-acetylglycine residue (MNXM163514) + CoA (MNXM727276)
Not balanced or not checked.

The same reaction in each source database:
- ModelSEED rxn48372: Acetyl-CoA + N-terminal-glycine = CoA + H+ + N-terminal-N-Ac-glycine
